Causal activity model. Organism: Homo sapiens, Vaccinia virus WR.

1. molecular sequestering activity, enabled by OPG200 [PMID 29748387]
   input: IKBKB [PMID 29748387]
   occurs in: cytoplasm [PMID 29748387]
   part of: symbiont-mediated suppression of host NF-kappaB cascade [PMID 29748387]
   directly negatively regulates (-) step 2 (IKBKB IkappaB kinase activity) [PMID 29748387]
2. IkappaB kinase activity, enabled by IKBKB [PMID 11297557]
   input: NFKBIA [PMID 11297557]
   occurs in: cytoplasm [PMID 9804806]
   part of: canonical NF-kappaB signal transduction [PMID 15383541]
   directly negatively regulates (-) step 3 (NFKBIA protein sequestering activity) [PMID 11297557]
3. protein sequestering activity, enabled by NFKBIA [PMID 1493333]
   input: NFKB1 [PMID 1493333]; RELA [PMID 1493333]
   occurs in: cytoplasm [PMID 3140380]
   part of: canonical NF-kappaB signal transduction [PMID 1493333]
   directly negatively regulates (-) step 5 (NFKB1 DNA-binding transcription activator activity, RNA polymerase II-specific) [PMID 1493333]; step 4 (RELA DNA-binding transcription activator activity, RNA polymerase II-specific) [PMID 1493333]
4. DNA-binding transcription activator activity, RNA polymerase II-specific, enabled by RELA [PMID 1406630]
   occurs in: chromatin [PMID 1406630]
   part of: canonical NF-kappaB signal transduction [PMID 1406630]
5. DNA-binding transcription activator activity, RNA polymerase II-specific, enabled by NFKB1 [PMID 34721373]
   occurs in: chromatin [PMID 34721373]
   part of: canonical NF-kappaB signal transduction [PMID 34721373]

Gene products: IKBKB, NFKB1, NFKBIA, OPG200, RELA

Model: Poxvirus-OPG200 inhibition of host IKBKE-mediated NF-Kappa-B (Human-Poxvirus)